Reaction: H2O + 3-Nitrophenyl 6-phospho-beta-D-glucoside <-> beta-D-Glucose 6-phosphate + 3-Nitrophenol (SABIO-RK)

Bacillus subtilis: maltose-6'-phosphate glucosidase (EC 3.2.1.122), glvA (P54716). Source: Mechanism of GlvA from Bacillus subtilis: a detailed kinetic analysis of a 6-phospho-alpha-glucosidase from glycoside hydrolase family 4 (PMID 17676871).
  H2O + 3-Nitrophenyl 6-phospho-beta-D-glucoside => beta-D-Glucose 6-phosphate + 3-Nitrophenol; cofactor NAD+, Mn2+; rate law Michaelis-Menten; pH 8.4, 37 °C; concentration(unknown compound) 6.5e-08 M, kcat/Km(3-Nitrophenyl 6-phospho-beta-D-glucoside) 1.1e+05 M^-1 s^-1, concentration(NAD+) 0.0001 M, concentration(Mn2+) 0.001 M, Km(3-Nitrophenyl 6-phospho-beta-D-glucoside) 8.9e-06 M, kcat 0.97 s^-1
  3-Nitrophenyl 6-phospho-beta-D-glucoside + H2O => 3-Nitrophenol + beta-D-Glucose 6-phosphate; cofactor NAD+, Mn2+; rate law Michaelis-Menten; pH 7.5, 37 °C; concentration(NAD+) 0.0001 M, kcat/Km(3-Nitrophenyl 6-phospho-beta-D-glucoside) 1.6e+04 M^-1 s^-1, Km(3-Nitrophenyl 6-phospho-beta-D-glucoside) 3.4e-05 M, concentration(Mn2+) 0.001 M, concentration(unknown compound) 6.5e-08 M, kcat 0.54 s^-1